MNXR133459: pantoate--beta-alanine ligase (AMP-forming)

Reaction: diphosphate (MNXM11) + Pantoylglycine (MNXM168832) + AMP (MNXM728294) = glycine (MNXM29) + ATP (MNXM3) + (R)-pantoate (MNXM593)
Mass and charge balanced.
Compounds:
- diphosphate (MNXM11; chebi:33019), HO7P2, charge -3, SMILES [H]OP(=O)([O-])OP(=O)([O-])[O-]
- Pantoylglycine (MNXM168832; sabiorkM:22847), C8H15NO5, charge 0, SMILES CC(C)(CO)[C@@H](O)C(O)=NCC(=O)O
- AMP (MNXM728294; chebi:456215), C10H12N5O7P, charge -2, SMILES NC1=NC=NC2=C1N=CN2[C@@H]1O[C@H](COP(=O)([O-])[O-])[C@@H](O)[C@H]1O
- glycine (MNXM29; chebi:57305), C2H5NO2, charge 0, SMILES [NH3+]CC(=O)[O-]
- ATP (MNXM3; chebi:30616), C10H12N5O13P3, charge -4, SMILES NC1=NC=NC2=C1N=CN2[C@@H]1O[C@H](COP(=O)([O-])OP(=O)([O-])OP(=O)([O-])[O-])[C@@H](O)[C@H]1O
- (R)-pantoate (MNXM593; chebi:15980), C6H11O4, charge -1, SMILES CC(C)(CO)[C@@H](O)C(=O)[O-]
EC numbers: 6.3.2.1 (pantoate--beta-alanine ligase (AMP-forming))

The same reaction in each source database:
- SABIO-RK 7769: ATP + Glycine + (R)-Pantoate = Diphosphate + AMP + Pantoylglycine
